A pathway in Homo sapiens.

How the pathway is wired (the order is not curated; it follows the arrows of the diagram):
1. Doxycycline stimulates LAT1 (SLC7A7) (PMID 36195659)
2. Doxycycline stimulates LARS1 (PMID 36195659)
3. Doxycycline stimulates mtUPR [mitochondria] (PMID 36195659)
4. LAT1 (SLC7A7) stimulates [MSR] [mitochondria] (PMID 36195659)
5. [MSR] [mitochondria] stimulates LAT1 (SLC7A7) (PMID 36195659)
6. [MSR] [mitochondria] stimulates LARS1 (PMID 36195659)
7. [MSR] [mitochondria] -| mtDNA [mitochondria] (PMID 28566324)
8. [MSR] [mitochondria] stimulates ATF4 (PMID 28566324, 36195659)
9. LARS1 stimulates [MSR] [mitochondria] (PMID 36195659)
10. mtDNA [mitochondria] stimulates Protein secretion (PMID 36195659)
11. mtDNA [mitochondria] stimulates oxPHOS (PMID 36195659)
12. mtDNA [mitochondria] stimulates KEGG (PMID 36195659)
13. mtDNA [mitochondria] stimulates MYC Targets (PMID 36195659)
14. mtDNA [mitochondria] stimulates MYC (PMID 36195659)
15. mtDNA [mitochondria] stimulates MTORC1 (PMID 36195659)
16. mtDNA [mitochondria] stimulates mTORC2 (PMID 36195659)
17. MYC Targets stimulates cell survival and Warburg effect (PMID 24140020)
18. MYC stimulates MYC Targets (PMID 36195659)
19. MYC stimulates mtDNA [mitochondria] (PMID 36195659)
20. MTORC1 stimulates S6K1 (PMID 22168436)
21. S6K1 -| IRS1 (PMID 22168436)
22. IRS1 stimulates PI3K (PMID 22168436)
23. PI3K stimulates AKT1 (PMID 22168436)
24. AKT1 -| TSC1:TSC2 complex (PMID 30334567)
25. AKT1 -| FOXO1 (PMID 30334567)
26. TSC1:TSC2 complex -| MTORC1 (PMID 32899752)
27. FOXO1 -| MYC (PMID 24140020)
28. mTORC2 -| Class IIa HDACs (PMID 24140020)
29. mTORC2 stimulates AKT1 (PMID 15718470)
30. Class IIa HDACs stimulates FOXO1 (PMID 24140020)
31. ATF4 stimulates SESN2 (PMID 36195659)
32. SESN2 stimulates AMPK (PMID 32899752)
33. SESN2 stimulates GATOR2 (SESN2 activates mTORC2; PMID 36195659, 31915252)
34. SESN2 -| GATOR2 (inhibited by leucine; SESN2 inhibits MTORC1; PMID 36195659, 26449471, 26586190)
35. AMPK stimulates TSC1:TSC2 complex (PMID 32899752)
36. GATOR2 stimulates MTORC1 (PMID 26449471, 26586190)
37. GATOR2 stimulates mTORC2 (PMID 36195659, 31915252)
38. mtUPR [mitochondria] stimulates HSPD1 (PMID 36195659)
39. mtUPR [mitochondria] stimulates LARS1 (PMID 36195659)
40. mtUPR [mitochondria] stimulates MARS1 (PMID 36195659)
41. mtUPR [mitochondria] stimulates TRAP1 (PMID 36195659)
42. mtUPR [mitochondria] stimulates PHB1 (PMID 36195659)
43. mtUPR [mitochondria] stimulates PHB2 (PMID 36195659)
44. mtUPR [mitochondria] stimulates CLPP (PMID 36195659)
45. mtUPR [mitochondria] stimulates LONP1 (PMID 36195659)
46. mtUPR [mitochondria] stimulates LONP2 (PMID 36195659)
47. mtUPR [mitochondria] stimulates GDF15 (PMID 36195659)
48. mtUPR [mitochondria] stimulates OMA1 (PMID 36195659)
49. FCCP stimulates EIF2A (PMID 6573671)
50. EIF2A stimulates ATF4 (PMID 32121537)
51. EIF2A stimulates [ISR] (PMID 6573671)
52. [ISR] stimulates AKT1 (PMID 6573671)

Members (22): TSC1, EIF2A, MYC, OMA1, LONP2, CLPP, SESN2, GDF15, HSPD1, LARS1, LONP1, SLC7A7, AKT1, MTOR, MARS1, PHB2, ATF4, TRAP1, PHB1, IRS1, FOXO1, TSC2

Compounds: FCCP, Doxycycline, leucine

Pathway name: Deregulating cellular metabolism through non-genotoxic carcinogens
Organism: Homo sapiens. WikiPathways WP5571.
Classified as: malignant cell; cancer pathway; cancer

Pathway representing the non-genotoxic induction, through doxycycline and FCCP, of the hallmark of cancer deregulating cellular metabolism. This pathway mainly focuses on the role of the mitochondria and it's dysregulation.

Linked pathways: MSR; ISR
Diagram labels: Phosphorylates; Phosphorylates at Ser473
References:
- Magnuson B et al. (2012) Regulation and function of ribosomal protein S6 kinase (S6K) within mTOR signalling networks. Biochem J. PMID 22168436
- Sarbassov DD et al. (2005) Phosphorylation and regulation of Akt/PKB by the rictor-mTOR complex. Science. PMID 15718470
- Wolfson RL et al. (2016) Sestrin2 is a leucine sensor for the mTORC1 pathway. Science. PMID 26449471
- Matts RL et al. (1983) Effect of phosphorylation of the alpha-subunit of eukaryotic initiation factor 2 on the function of reversing factor in the initiation of protein synthesis. Proc Natl Acad Sci U S A. PMID 6573671
- . PMID 36195659
- Kowalsky AH et al. (2020) The GATOR2-mTORC2 axis mediates Sestrin2-induced AKT Ser/Thr kinase activation. J Biol Chem. PMID 31915252
- Saxton RA et al. (2016) Structural basis for leucine sensing by the Sestrin2-mTORC1 pathway. Science. PMID 26586190
- Sarcinelli C et al. (2020) ATF4-Dependent NRF2 Transcriptional Regulation Promotes Antioxidant Protection during EndoplasmicReticulum Stress. Cancers (Basel). PMID 32121537
- Kenta Masui et al. (2013) mTOR Complex 2 Controls Glycolytic Metabolism in Glioblastoma through FoxO Acetylation and Upregulation of c-cccxMyc Cell Metabolism. PMID 24140020
- (2018) The Akt pathway in oncology therapy and beyond (Review) Int J Oncol.. PMID 30334567
- Quirós PM et al. (2017) Multi-omics analysis identifies ATF4 as a key regulator of the mitochondrial stress response in mammals. J Cell Biol. PMID 28566324
- Shin J et al. (2020) mTOR-Dependent Role of Sestrin2 in Regulating Tumor Progression of Human Endometrial Cancer. Cancers (Basel). PMID 32899752